KHDRBS1 (Homo sapiens): relations recorded in Comparative Toxicogenomics Database
Pathway Commons computed the links between genes from records about chemicals. Many just mean that two genes share a chemical or a treatment in the cited papers.

KHDRBS1 has its expression controlled by NOG [PMID 27188386].
KHDRBS1 has its state changed by OGA.
KHDRBS1 is affected by 2,4,6-tribromophenol [PMID 31675489]; 4,4'-sulfonyldiphenol [PMID 34186270]; Bisphenol B [PMID 34186270]; Resveratrol [PMID 18089832]; Vitamin E [PMID 19244175]; acrylamide [PMID 32763439]; aflatoxin B1 [PMID 28458013]; all-trans-retinoic acid [PMID 33167477]; arsenite(3-) [PMID 23974009]; atrazine [PMID 22378314]; benzatropine [PMID 34122009]; bisphenol A [PMID 31675489, 33376534]; bisphenol F [PMID 34186270]; caffeine [PMID 35688186]; carbamazepine [PMID 25979313]; chloropicrin [PMID 26352163]; clozapine [PMID 34122009]; cobalt dichloride [PMID 19376846]; copper(II) sulfate [PMID 19549813]; coumarin [PMID 35688186]; cyclosporin A [PMID 25562108]; decabromodiphenyl ether [PMID 31675489]; diethylstilbestrol [PMID 36621641]; disodium selenite [PMID 18175754]; dorsomorphin [PMID 27188386].
KHDRBS1 is affected by enzyme inhibitor [PMID 23301498]; ethyl methanesulfonate [PMID 23649840]; geraniol [PMID 27683099]; irinotecan [PMID 18927307]; ivermectin [PMID 32959892]; menadione [PMID 20044591]; methyl methanesulfonate [PMID 23649840]; methylmercury chloride [PMID 28001369]; methylparaben [PMID 31745603]; paracetamol [PMID 21420995]; perfluorooctanoic acid [PMID 26879310]; phenylmercury acetate [PMID 26272509, 27188386]; ribonucleotide; silicon dioxide [PMID 25351596]; valproic acid [PMID 28001369].